androstan-3-ol
organism not stated, Comparative Toxicogenomics Database, MeSH C000658

Interactions in context:
- androstan-3-ol binds to and results in decreased activity of NR1I3 protein (PMID 17483497)
